citronellal
Homo sapiens, Comparative Toxicogenomics Database, MeSH C108217

Citronellal binds to protein:
- OR1A1, OR1A2 (PMID 17601748)

Citronellal results in decreased activity of protein:
- ABCB1 (PMID 15890377)

Citronellal results in increased secretion of protein:
- GCG (PMID 29070885)

Citronellal results in increased expression of mRNA:
- OR1A2 (PMID 25513961)

Citronellal results in increased expression of protein:
- OR1A2 (PMID 25513961)

Citronellal analog results in decreased activity of protein:
- TDP1 (PMID 29248742)

Citronellal results in increased activity of protein:
- TRPA1 (PMID 26447139)

Interactions in context:
- citronellal inhibits the reaction [ABCB1 protein results in increased uptake of Digoxin] (PMID 16904803)
- [citronellal results in decreased activity of ABCB1 protein] which results in decreased export of Digoxin (PMID 15890377)
- Egtazic Acid inhibits the reaction [GNAL protein results in increased susceptibility to citronellal] (PMID 15598656)
- Egtazic Acid inhibits the reaction [[GNAL protein results in increased susceptibility to citronellal] which results in increased activity of OR6E1 protein] (PMID 15598656)
- GNAL protein results in increased susceptibility to citronellal (PMID 15598656)
- [GNAL protein results in increased susceptibility to citronellal] which results in increased activity of OR6E1 protein (PMID 15598656)
- [[GNAL protein results in increased susceptibility to citronellal] which results in increased activity of OR6E1 protein] which results in increased abundance of Cyclic AMP (PMID 15598656)
- Egtazic Acid inhibits the reaction [GNAS protein results in increased susceptibility to citronellal] (PMID 15598656)
- Egtazic Acid inhibits the reaction [[GNAS protein results in increased susceptibility to citronellal] which results in increased activity of OR6E1 protein] (PMID 15598656)
- GNAS protein results in increased susceptibility to citronellal (PMID 15598656)
- [GNAS protein results in increased susceptibility to citronellal] which results in increased activity of OR6E1 protein (PMID 15598656)
- [[GNAS protein results in increased susceptibility to citronellal] which results in increased activity of OR6E1 protein] which results in increased abundance of Cyclic AMP (PMID 15598656)
- OR1A1 protein binds to citronellal (PMID 17681278)
- OR1A2 protein binds to citronellal (PMID 17681278)

Effects on cell and tissue processes:
- citronellal results in decreased leucine catabolic process, in Foot, Skin (PMID 16699586)
- [citronellal results in decreased leucine catabolic process] which results in decreased chemical synthesis of isovaleric acid, in Foot, Skin (PMID 16699586)
- KCNJ2 protein inhibits the reaction [citronellal results in increased olfactory behavior] (PMID 20797863)
- 9-(tetrahydro-2-furyl)-adenine inhibits the reaction [citronellal results in increased positive regulation of calcium ion import across plasma membrane], in Hepatocytes, Cell Line, Tumor (PMID 25513961)
- citronellal results in increased positive regulation of calcium ion import across plasma membrane, in Colon, Enteroendocrine Cells, Cell Line, Tumor (PMID 29070885)
- citronellal results in increased positive regulation of calcium ion import across plasma membrane, in Hepatocytes, Cell Line, Tumor (PMID 25513961)
- Cyclic AMP promotes the reaction [citronellal results in increased positive regulation of calcium ion import across plasma membrane], in Hepatocytes, Cell Line, Tumor (PMID 25513961)
- Diltiazem inhibits the reaction [citronellal results in increased positive regulation of calcium ion import across plasma membrane], in Hepatocytes, Cell Line, Tumor (PMID 25513961)
- Egtazic Acid inhibits the reaction [citronellal results in increased positive regulation of calcium ion import across plasma membrane], in Hepatocytes, Cell Line, Tumor (PMID 25513961)
- Egtazic Acid inhibits the reaction [[[GNAL protein results in increased susceptibility to citronellal] which results in increased activity of OR6E1 protein] which results in increased positive regulation of calcium ion import across plasma membrane], in HeLa Cells (PMID 15598656)
- Egtazic Acid inhibits the reaction [[[GNAS protein results in increased susceptibility to citronellal] which results in increased activity of OR6E1 protein] which results in increased positive regulation of calcium ion import across plasma membrane], in HeLa Cells (PMID 15598656)
- [[GNAL protein results in increased susceptibility to citronellal] which results in increased activity of OR6E1 protein] which results in increased positive regulation of calcium ion import across plasma membrane, in HeLa Cells (PMID 15598656)
- [[GNAS protein results in increased susceptibility to citronellal] which results in increased activity of OR6E1 protein] which results in increased positive regulation of calcium ion import across plasma membrane, in HeLa Cells (PMID 15598656)
- OR1A2 mRNA promotes the reaction [citronellal results in increased positive regulation of calcium ion import across plasma membrane], in Hepatocytes, Cell Line, Tumor (PMID 25513961)
- RMI 12330A inhibits the reaction [citronellal results in increased positive regulation of calcium ion import across plasma membrane], in Hepatocytes, Cell Line, Tumor (PMID 25513961)
- citronellal results in increased positive regulation of cAMP-mediated signaling, in Hepatocytes, Cell Line, Tumor (PMID 25513961)
- citronellal results in decreased positive regulation of cell population proliferation, in Hepatocytes, Cell Line, Tumor (PMID 25513961)
- KCNJ2 protein inhibits the reaction [citronellal results in increased positive regulation of negative chemotaxis] (PMID 20797863)
- citronellal results in increased positive regulation of p38MAPK cascade, in Hepatocytes, Cell Line, Tumor (PMID 25513961)
- citronellal analog results in increased response to antineoplastic agent, in HCT116 Cells (PMID 29248742)
- citronellal analog results in increased response to antineoplastic agent, in Lung, Cell Line, Tumor (PMID 29248742)
- [citronellal analog results in increased response to antineoplastic agent] which results in increased susceptibility to Topotecan, in HCT116 Cells (PMID 29248742)
- [citronellal analog results in increased response to antineoplastic agent] which results in increased susceptibility to Topotecan, in Lung, Cell Line, Tumor (PMID 29248742)
- citronellal results in decreased transepithelial transport, in Caco-2 Cells (PMID 16904803)
- citronellal results in decreased transepithelial transport, in Colon, Caco-2 Cells (PMID 16419049)
- [citronellal results in decreased transepithelial transport] which results in decreased export of Digoxin, in Colon, Caco-2 Cells (PMID 16419049)
- [citronellal results in decreased transepithelial transport] which results in decreased transport of Digoxin, in Caco-2 Cells (PMID 16904803)
